A compound

## Properties
  Formula: C20H22O8
  Exact mass: 390.1315
  Mol weight: 390.38

## Classification
  Lipids > PK  Polyketides > PK13 Aromatic polyketides > PK1309 Diphenyl ethers, biphenyls, dibenzyls and stilbenes
  Phytochemical compounds > Shikimate / acetate-malonate pathway derived compounds > Stilbenoids > Stilbenes
  Dietary phytochemicals [br08012.html] > Other phytochemicals

The compound described above: Piceid
KEGG compound C10275
Also called: Polydatin; 3,4,5-Trihydroxystilbene-3-beta-monoglucoside; Resveratrol 3-O-beta-glucopyranoside

## Cross-references
  CAS: 27208-80-6
  PubChem: 12461
  LIPIDMAPS: LMPK13090012
  KNApSAcK: C00002896
  NIKKAJI: J17.288J
